One subsystem of Richards2016 - Genome-scale metabolic reconstruction of Methanococcus maripaludis (iMR539) (BioModels BIOMD0000001099), a genome-scale metabolic model of Methanococcus maripaludis: 4 reactions and 3 genes.

reaction | equation | compartment | EC | gene rule | PMID
O-Phospho-L-homoserine phospho-lyase (adding water) | H2O + O-Phospho-L-homoserine => H+ + L-Threonine + Phosphate | cytosol | 4.2.3.1, 4.2.99.2 | MMP0135 | -
O-Phospho-4-hydroxy-L-threonine phospho-lyase (adding water) | H2O + 4-(Phosphonooxy)-threonine => H+ + Phosphate + 4-Hydroxy-L-threonine | cytosol | 4.2.3.1 | MMP0135 | -
ATP:L-aspartate 4-phosphotransferase | H+ + ATP + L-Aspartate <=> ADP + 4-Phospho-L-aspartate | cytosol | 2.7.2.4 | MMP1017 | -
L-Aspartate-4-semialdehyde:NADP+ oxidoreductase (phosphorylating) | NADPH + 4-Phospho-L-aspartate => NADP + Phosphate + L-Aspartate4-semialdehyde | cytosol | 1.2.1.11 | MMP1391 | -

Subsystem: Threonine and Homoserine Biosynthesis